Reaction: 10 GDP (MNXM1103285) + Beta-D-Mannosyldiacetylchitobiosyldiphosphodolichol, human liver homolog (MNXM148107) = 10 GDP-alpha-D-mannose (MNXM1104188) + N,N'-Diacetylchitobiosyldiphosphodolichol, human liver homolog (MNXM148361)
Not balanced or not checked.
Compounds:
- GDP (MNXM1103285; chebi:58189), C10H12N5O11P2, charge -3, SMILES NC1=NC2=C(N=CN2[C@@H]2O[C@H](COP(=O)([O-])OP(=O)([O-])[O-])[C@@H](O)[C@H]2O)C(=O)N1
- Beta-D-Mannosyldiacetylchitobiosyldiphosphodolichol, human liver homolog (MNXM148107; biggM:mpdol__L)
- GDP-alpha-D-mannose (MNXM1104188; chebi:57527), C16H23N5O16P2, charge -2, SMILES NC1=NC2=C(N=CN2[C@@H]2O[C@H](COP(=O)([O-])OP(=O)([O-])O[C@H]3O[C@H](CO)[C@@H](O)[C@H](O)[C@@H]3O)[C@@H](O)[C@H]2O)C(=O)N1
- N,N'-Diacetylchitobiosyldiphosphodolichol, human liver homolog (MNXM148361; biggM:chito2pdol__L)

The same reaction in each source database:
- BiGG: GDP C10H12N5O11P2 + H+ + 0.1 Beta-D-Mannosyldiacetylchitobiosyldiphosphodolichol, human liver homolog = GDP-D-mannose + 0.1 N,N'-Diacetylchitobiosyldiphosphodolichol, human liver homolog

Names: GDPmannose:chitobiosyldiphosphodolichol beta-D-mannosyltransferase (liver)

Source identifiers: BiGG BDMT_L
MetaNetX MNXR142671
